# Fluridone
KEGG compound C18857

## Properties
* Formula: C19H14F3NO
* Exact mass: 329.1027
* Mol weight: 329.31

## Classification
* Pesticides > Pesticides > Herbicides > Others

## Cross-references
* CAS: 59756-60-4
* PubChem: 124489529
